Naphthyl-2-methyl-succinic acid (cpd09818) in ModelSEED biochemistry

formula C15H12O4, charge -2, mass 256.0; SMILES O=C([O-])CC(Cc1ccc2ccccc2c1)C(=O)[O-]; InChIKey PYGFLAQSMTXFMU-UHFFFAOYSA-L

Synonyms: 2-Naphtylmethylsuccinic acid

KEGG C14115

Formed in:
- Fumarate + 2-Methylnaphthalene <=> Naphthyl-2-methyl-succinic acid (rxn04712, EC 4.1.99.-)
Consumed in:
- Succinyl-CoA + Naphthyl-2-methyl-succinic acid <=> Succinate + Naphthyl-2-methyl-succinyl-CoA (rxn04713, EC 2.8.3.-)